Candidate Homo sapiens genes, from OCR of the figure and alias matching: JAK2, STAT3, MMP9, MMP2, CCND1

Caption: PGE2, the main catalyzed product of COX-2 from arachidonic acid, could bind to the EP receptor on the cell membrane, thereby activating the JAK2, followed by the phorphorylating of STAT3 in the Tyr705 site. The activated p-STAT3 forms the homo-or heterodimers, which translocate into the nucleus, bind to the downstream target gene MMP-2, MMP-9, and accelerate the tumor progression. Inhibiting the COX-2/PGE2 mediated JAK2/STAT3 signaling pathway, could be one of the mechanisms of the inhibitory effect of berberin on the invasion and metastasis in colorectal cancer.
Paper: Berberine Inhibits Invasion and Metastasis of Colorectal Cancer Cells via COX-2/PGE2 Mediated JAK2/STAT3 Signaling Pathway. Xuan Liu, et al. PLoS One. 2015;10(5):e0123478. PMC4425560, F7
Pathway figure: Berberine Inhibits Invasion and Metastasis of Colorectal Cancer Cells via COX-2/PGE2 Mediated JAK2/STAT3 Signaling Pathway
